The let-7 MicroRNA Family Members mir-48, mir-84, and mir-241 Function Together to Regulate Developmental Timing in Caenorhabditis elegans
The let-7 MicroRNA Family Members mir-48, mir-84, and mir-241 Function Together to Regulate Developmental Timing in Caenorhabditis elegans. Allison L. Abbott, et al. Dev Cell. ;9(3):403-414. PMC3969732, F5

See text for details. Our data indicate that mir-48, mir-84, and mir-241 act in parallel with lin-28 and lin-46 and upstream of hbl-1 to control specification of L3-stage events. Both the lin-28 and lin-46 pathway and the mir-48, mir-84, mir-241 pathway converge on hbl-1 to specify the L2-to-L3 transition. let-7 functions later to control specification of adult-stage events through its downstream effectors, hbl-1 and lin-41. mir-48, mir-84, and mir-241 control the exit from the molting cycle and may contribute to the repression of hbl-1 and lin-41 at the L4-to-adult transition.

Possible Caenorhabditis elegans genes, matched automatically to the figure's text: lin-14, lin-4, lin-46, lin-28, mir-48, mir-84, mir-241, let-7, hbl-1, lin-29, lin-41
